Type: protein
Organism: Homo sapiens

Targets:
- [this protein] up-regulates the activity of SNAP25 by binding; target in SNARE_complex. PMID 24363652
- [this protein] up-regulates the activity of STX1A by binding; target in SNARE_complex. PMID 24363652
- [this protein] up-regulates the activity of VAMP2 by binding; target in SNARE_complex. PMID 24363652

Regulator: CADPS
Identifier: Q9ULU8
Protein name: Calcium-dependent secretion activator 1